AGXT: innate immunity interactions
Curated in InnateDB. Organism: Homo sapiens.

AGXT interacts with YWHAE (physical association). anti tag coimmunoprecipitation, epithelial cell, embryonic kidney cell line, PMID 20462248; affinity chromatography technology, PMID 20462248